# CYP17A1
Type: protein
Organism: Homo sapiens
Identifier: P05093
Protein name: Steroid 17-alpha-hydroxylase/17,20 lyase

Targets:
1. CYP17A1 up-regulates the quantity of 17alpha-hydroxypregnenolone (small molecule) by chemical modification. PMID 17192295
2. CYP17A1 up-regulates the quantity of 17alpha-hydroxyprogesterone (small molecule) by chemical modification. PMID 17192295
3. CYP17A1 up-regulates the quantity of androst-4-ene-3,17-dione (small molecule) by chemical modification. PMID 17192295
4. CYP17A1 up-regulates the quantity of dehydroepiandrosterone (chemical) by chemical modification. PMID 17192295
5. CYP17A1 down-regulates the quantity of 17alpha-hydroxypregnenolone (small molecule) by chemical modification. PMID 17192295
6. CYP17A1 down-regulates the quantity of 17alpha-hydroxyprogesterone (small molecule) by chemical modification. PMID 17192295
7. CYP17A1 down-regulates the quantity of pregnenolone (small molecule) by chemical modification. PMID 17192295
8. CYP17A1 down-regulates the quantity of progesterone (small molecule) by chemical modification. PMID 17192295